# P1 negative
KEGG network element N01699, Homo sapiens
Type: Variant

## Definition
nLc4Cer // A4GALT*P1-/p

## Steps
1. The allele A4GALT*P1-/p (A4GALT*) does not act on nLc4Cer (Paragloboside).

## Variants
  53947v3 (A4GALT*P1-)  A4GALT P1-, Pk+ allele
  53947v4 (A4GALT*p)  A4GALT p allele

## Metabolites
  Paragloboside (nLc4Cer) (G00050)

## Genes
  A4GALT; alpha 1,4-galactosyltransferase (P blood group) (GeneID 53947)

## Network maps
  Blood group carbohydrate antigen biosynthesis (nt06035)

## Pathways
  Glycosphingolipid biosynthesis - lacto and neolacto series (hsa00601)

## References
  Thuresson B et al. Identification of a novel A4GALT exon reveals the genetic basis of the P1/P2 histo-blood groups. Blood 117:678-87 (2011) doi:10.1182/blood-2010-08-301333
